penicillin breakdown in Shigella sonnei Ss046
Subsystem of iSSON_1240, a genome-scale metabolic model of Shigella sonnei Ss046. It holds 3 reactions and 5 genes.

1. 6 aminopenicillanic acid transport via outer membrane porin (6APAt1)
   6 Aminopenicillanic acid [extracellular space] ⇌ 6 Aminopenicillanic acid [periplasm]
   Genes: phoE or ompF or SSON_1748 or ompC

2. Penicillin Amidase (PENAM), EC 3.5.1.11
   H2O + Penicillin G ⇌ 6 Aminopenicillanic acid + Phenylacetic acid  (periplasm)
   Genes: SSON_4482

3. Penicillin transport via outer membrane porin (PENGt1)
   Penicillin G [extracellular space] ⇌ Penicillin G [periplasm]
   Genes: phoE or ompF or SSON_1748 or ompC

Genes: phoE, ompF, SSON_1748, ompC, SSON_4482